MNXR179548: RXN0-2023

Reaction: uridine + ATP + L-cysteine = L-alanine + diphosphate + 2-thiouridine + AMP
Not balanced or not checked.

The same reaction in each source database:
- ModelSEED rxn30978 (RXN0-2023; reac_1145): ATP + L-Cysteine + Uridine = PPi + AMP + L-Alanine + 2-thiouridine
